Disease: breast cancer
Species: Rattus norvegicus
Database: PhosphoSitePlus disease-associated sites

Proteins with increased modification (1):
- Erbb2 (erb-b2 receptor tyrosine kinase 2): Y1250-p increased; PMID 9461599
